N-(5-(3-dimethylaminobenzamido)-2-methylphenyl)-4-hydroxybenzamide
Rattus norvegicus, Comparative Toxicogenomics Database, MeSH C121825

Interactions in context:
- N-(5-(3-dimethylaminobenzamido)-2-methylphenyl)-4-hydroxybenzamide inhibits the reaction [Tetrachlorodibenzodioxin results in increased activity of CYP1A1 protein] (PMID 16901605)
- N-(5-(3-dimethylaminobenzamido)-2-methylphenyl)-4-hydroxybenzamide inhibits the reaction [Morphine results in increased expression of FOS protein] (PMID 22258905)
